Glycerophospholipid Metabolism in Escherichia coli O157:H7 str. TW14359 (part 2 of 2)
Subsystem of iECSP_1301, a genome-scale metabolic model of Escherichia coli O157:H7 str. TW14359. It holds 246 reactions and 24 genes.

125. 2-acyl-glycerophospho-ethanolamine acyltransferase (n-C18:1) (2AGPEAT181)
   2-Acyl-sn-glycero-3-phosphoethanolamine (n-C18:1) + ATP + Octadecenoate (n-C18:1) → AMP + Phosphatidylethanolamine (dioctadec-11-enoyl, n-C18:1) + Diphosphate  (cytosol)
   Genes: aas [ECSP_3789]

126. 2-acyl-glycerophospho-glycerol acyltransferase (n-C18:1) (2AGPGAT181)
   2-Acyl-sn-glycero-3-phosphoglycerol (n-C18:1) + ATP + Octadecenoate (n-C18:1) → AMP + Phosphatidylglycerol (dioctadec-11-enoyl, n-C18:1) + Diphosphate  (cytosol)
   Genes: aas [ECSP_3789]

127. Glycerophosphodiester phosphodiesterase (Glycerophosphoinositol) (GPDDA5), EC 3.1.4.44
   Sn-Glycero-3-phospho-1-inositol + H2O → Glycerol 3-phosphate + H+ + Myo-Inositol  (cytosol)
   Genes: ugpQ [ECSP_4401]

128. Glycerophosphodiester phosphodiesterase (Glycerophosphoinositol) (GPDDA5pp), EC 3.1.4.44
   Sn-Glycero-3-phospho-1-inositol + H2O → Glycerol 3-phosphate + H+ + Myo-Inositol  (periplasm)
   Genes: glpQ [ECSP_3114]

129. Glycerophosphodiester phosphodiesterase (Glycerophosphocholine) (GPDDA1), EC 3.1.4.46, 3.1.4.2
   Sn-Glycero-3-phosphocholine + H2O → Choline + Glycerol 3-phosphate + H+  (cytosol)
   Genes: ugpQ [ECSP_4401]

130. Glycerophosphodiester phosphodiesterase (Glycerophosphocholine) (GPDDA1pp), EC 3.1.4.46, 3.1.4.2
   Sn-Glycero-3-phosphocholine + H2O → Choline + Glycerol 3-phosphate + H+  (periplasm)
   Genes: glpQ [ECSP_3114]

131. Glycerophosphodiester phosphodiesterase (Glycerophosphoserine) (GPDDA3), EC 3.1.4.46
   Glycerophosphoserine + H2O → Glycerol 3-phosphate + H+ + L-Serine  (cytosol)
   Genes: ugpQ [ECSP_4401]

132. Glycerophosphodiester phosphodiesterase (Glycerophosphoserine) (GPDDA3pp), EC 3.1.4.46
   Glycerophosphoserine + H2O → Glycerol 3-phosphate + H+ + L-Serine  (periplasm)
   Genes: glpQ [ECSP_3114]

133. Lysophospholipase L2 (2-acylglycerophosphotidate, n-C18:0) (LPLIPAL2A180), EC 3.1.1.5
   2-octadecanoyl-sn-glycerol 3-phosphate + H2O → Glycerol 3-phosphate + 2 H+ + Octadecanoate (n-C18:0)  (cytosol)
   Genes: pldB [ECSP_4880]

134. Lysophospholipase L2 (2-acylglycerophosphotidate, n-C18:1) (LPLIPAL2A181)
   2-octadec-11-enoyl-sn-glycerol 3-phosphate + H2O → Glycerol 3-phosphate + 2 H+ + Octadecenoate (n-C18:1)  (cytosol)
   Genes: pldB [ECSP_4880]

135. Lysophospholipase L2 (2-acylglycerophosphotidate, n-C12:0) (LPLIPAL2A120), EC 3.1.1.5
   2-dodecanoyl-sn-glycerol 3-phosphate + H2O → Dodecanoate (n-C12:0) + Glycerol 3-phosphate + 2 H+  (cytosol)
   Genes: pldB [ECSP_4880]

136. Lysophospholipase L2 (2-acylglycerophosphotidate, n-C14:0) (LPLIPAL2A140), EC 3.1.1.5
   2-tetradecanoyl-sn-glycerol 3-phosphate + H2O → Glycerol 3-phosphate + 2 H+ + Tetradecanoate (n-C14:0)  (cytosol)
   Genes: pldB [ECSP_4880]

137. Lysophospholipase L2 (2-acylglycerophosphotidate, n-C14:1) (LPLIPAL2A141), EC 3.1.1.5
   2-tetradec-7-enoyl-sn-glycerol 3-phosphate + H2O → Glycerol 3-phosphate + 2 H+ + Tetradecenoate (n-C14:1)  (cytosol)
   Genes: pldB [ECSP_4880]

138. Lysophospholipase L2 (2-acylglycerophosphotidate, n-C16:0) (LPLIPAL2A160), EC 3.1.1.5
   2-hexadecanoyl-sn-glycerol 3-phosphate + H2O → Glycerol 3-phosphate + 2 H+ + Hexadecanoate (n-C16:0)  (cytosol)
   Genes: pldB [ECSP_4880]

139. Lysophospholipase L2 (2-acylglycerophosphotidate, n-C16:1) (LPLIPAL2A161)
   2-hexadec-9-enoyl-sn-glycerol 3-phosphate + H2O → Glycerol 3-phosphate + 2 H+ + Hexadecenoate (n-C16:1)  (cytosol)
   Genes: pldB [ECSP_4880]

140. Lysophospholipase L2 (2-acylglycerophosphoethanolamine, n-C12:0) (LPLIPAL2E120)
   2-Acyl-sn-glycero-3-phosphoethanolamine (n-C12:0) + H2O → Dodecanoate (n-C12:0) + Sn-Glycero-3-phosphoethanolamine + H+  (cytosol)
   Genes: pldB [ECSP_4880]

141. Lysophospholipase L2 (2-acylglycerophosphoethanolamine, n-C14:0) (LPLIPAL2E140)
   2-Acyl-sn-glycero-3-phosphoethanolamine (n-C14:0) + H2O → Sn-Glycero-3-phosphoethanolamine + H+ + Tetradecanoate (n-C14:0)  (cytosol)
   Genes: pldB [ECSP_4880]

142. Lysophospholipase L2 (2-acylglycerophosphoethanolamine, n-C14:1) (LPLIPAL2E141)
   2-Acyl-sn-glycero-3-phosphoethanolamine (n-C14:1) + H2O → Sn-Glycero-3-phosphoethanolamine + H+ + Tetradecenoate (n-C14:1)  (cytosol)
   Genes: pldB [ECSP_4880]

143. Lysophospholipase L2 (2-acylglycerophosphoethanolamine, n-C16:0) (LPLIPAL2E160), EC 3.1.1.5
   2-Acyl-sn-glycero-3-phosphoethanolamine (n-C16:0) + H2O → Sn-Glycero-3-phosphoethanolamine + H+ + Hexadecanoate (n-C16:0)  (cytosol)
   Genes: pldB [ECSP_4880]

144. Lysophospholipase L2 (2-acylglycerophosphoethanolamine, n-C16:1) (LPLIPAL2E161)
   2-Acyl-sn-glycero-3-phosphoethanolamine (n-C16:1) + H2O → Sn-Glycero-3-phosphoethanolamine + H+ + Hexadecenoate (n-C16:1)  (cytosol)
   Genes: pldB [ECSP_4880]

145. Lysophospholipase L2 (2-acylglycerophosphoethanolamine, n-C18:0) (LPLIPAL2E180), EC 3.1.1.5
   2-Acyl-sn-glycero-3-phosphoethanolamine (n-C18:0) + H2O → Sn-Glycero-3-phosphoethanolamine + H+ + Octadecanoate (n-C18:0)  (cytosol)
   Genes: pldB [ECSP_4880]

146. Lysophospholipase L2 (2-acylglycerophosphoethanolamine, n-C18:1) (LPLIPAL2E181)
   2-Acyl-sn-glycero-3-phosphoethanolamine (n-C18:1) + H2O → Sn-Glycero-3-phosphoethanolamine + H+ + Octadecenoate (n-C18:1)  (cytosol)
   Genes: pldB [ECSP_4880]

147. Lysophospholipase L2 (2-acylglycerophosphoglycerol, n-C12:0) (LPLIPAL2G120)
   2-Acyl-sn-glycero-3-phosphoglycerol (n-C12:0) + H2O → Dodecanoate (n-C12:0) + Glycerophosphoglycerol + H+  (cytosol)
   Genes: pldB [ECSP_4880]

148. Lysophospholipase L2 (2-acylglycerophosphoglycerol, n-C14:0) (LPLIPAL2G140)
   2-Acyl-sn-glycero-3-phosphoglycerol (n-C14:0) + H2O → Glycerophosphoglycerol + H+ + Tetradecanoate (n-C14:0)  (cytosol)
   Genes: pldB [ECSP_4880]

149. Lysophospholipase L2 (2-acylglycerophosphoglycerol, n-C14:1) (LPLIPAL2G141)
   2-Acyl-sn-glycero-3-phosphoglycerol (n-C14:1) + H2O → Glycerophosphoglycerol + H+ + Tetradecenoate (n-C14:1)  (cytosol)
   Genes: pldB [ECSP_4880]

150. Lysophospholipase L2 (2-acylglycerophosphoglycerol, n-C16:0) (LPLIPAL2G160)
   2-Acyl-sn-glycero-3-phosphoglycerol (n-C16:0) + H2O → Glycerophosphoglycerol + H+ + Hexadecanoate (n-C16:0)  (cytosol)
   Genes: pldB [ECSP_4880]

151. Lysophospholipase L2 (2-acylglycerophosphoglycerol, n-C16:1) (LPLIPAL2G161)
   2-Acyl-sn-glycero-3-phosphoglycerol (n-C16:1) + H2O → Glycerophosphoglycerol + H+ + Hexadecenoate (n-C16:1)  (cytosol)
   Genes: pldB [ECSP_4880]

152. Lysophospholipase L2 (2-acylglycerophosphoglycerol, n-C18:0) (LPLIPAL2G180)
   2-Acyl-sn-glycero-3-phosphoglycerol (n-C18:0) + H2O → Glycerophosphoglycerol + H+ + Octadecanoate (n-C18:0)  (cytosol)
   Genes: pldB [ECSP_4880]

153. Lysophospholipase L2 (2-acylglycerophosphoglycerol, n-C18:1) (LPLIPAL2G181)
   2-Acyl-sn-glycero-3-phosphoglycerol (n-C18:1) + H2O → Glycerophosphoglycerol + H+ + Octadecenoate (n-C18:1)  (cytosol)
   Genes: pldB [ECSP_4880]

154. Phosphatidylglycerol phosphate phosphatase (periplasm, n-C14:0) (PGPP120pp), EC 3.1.3.27
   H2O + Phosphatidylglycerophosphate (didodecanoyl, n-C12:0) → Phosphatidylglycerol (didodecanoyl, n-C12:0) + Phosphate  (periplasm)
   Genes: pgpA [ECSP_0485] or pgpB [ECSP_1798]

155. Cardiolipin synthase (periplasmic, n-C12:0) (CLPNS120pp)
   2 Phosphatidylglycerol (didodecanoyl, n-C12:0) ⇌ Cardiolipin (tetradodecanoyl, n-C12:0) + Glycerol  (periplasm)
   Genes: ybhO [ECSP_0885] or cls [ECSP_1641]

156. Cardiolipin hydrolase (periplasm, n-C12:0) (CLPNH120pp)
   Cardiolipin (tetradodecanoyl, n-C12:0) + H2O → H+ + 1,2-didodecanoyl-sn-glycerol 3-phosphate + Phosphatidylglycerol (didodecanoyl, n-C12:0)  (periplasm)

157. Phosphatidate phosphatase (periplasmic, n-C12:0) (PAPA120pp)
   H2O + 1,2-didodecanoyl-sn-glycerol 3-phosphate → 1,2-Diacyl-sn-glycerol (didodecanoyl, n-C12:0) + Phosphate  (periplasm)
   Genes: pgpB [ECSP_1798]

158. Phospholipase A2 (phosphatidate, n-C12:0) (periplasm) (PLIPA2A120pp), EC 3.1.1.4
   H2O + 1,2-didodecanoyl-sn-glycerol 3-phosphate → 1-dodecanoyl-sn-glycerol 3-phosphate + Dodecanoate (n-C12:0) + H+  (periplasm)
   Genes: pldA [ECSP_4876]

159. Lysophospholipase L1 (2-acylglycerophosphotidate, n-C12:0) (periplasm) (LPLIPAL1A120pp), EC 3.1.1.5
   1-dodecanoyl-sn-glycerol 3-phosphate + H2O → Dodecanoate (n-C12:0) + Glycerol 3-phosphate + H+  (periplasm)
   Genes: tesA [ECSP_0571]

160. Phospholipase A1 (phosphatidate, n-C12:0) (periplasm) (PLIPA1A120pp), EC 3.1.1.32
   H2O + 1,2-didodecanoyl-sn-glycerol 3-phosphate → 2-dodecanoyl-sn-glycerol 3-phosphate + Dodecanoate (n-C12:0)  (periplasm)
   Genes: pldA [ECSP_4876]

161. Phospholipase A2 (phosphatidylglycerol, n-C12:0) (periplasm) (PLIPA2G120pp)
   H2O + Phosphatidylglycerol (didodecanoyl, n-C12:0) → 1-Acyl-sn-glycero-3-phosphoglycerol (n-C12:0) + Dodecanoate (n-C12:0) + H+  (periplasm)
   Genes: pldA [ECSP_4876]

162. Lysophospholipase L1 (2-acylglycerophosphoglycerol, n-C12:0) (periplasm) (LPLIPAL1G120pp)
   1-Acyl-sn-glycero-3-phosphoglycerol (n-C12:0) + H2O → Dodecanoate (n-C12:0) + Glycerophosphoglycerol + H+  (periplasm)
   Genes: tesA [ECSP_0571]

163. Glycerophosphodiester phosphodiesterase (Glycerophosphoglycerol) (GPDDA4pp), EC 3.1.4.46
   Glycerophosphoglycerol + H2O → Glycerol 3-phosphate + Glycerol + H+  (periplasm)
   Genes: glpQ [ECSP_3114]

164. Cardiolipin synthase (periplasmic, n-C14:0) (CLPNS140pp)
   2 Phosphatidylglycerol (ditetradecanoyl, n-C14:0) ⇌ Cardiolipin (tetratetradecanoyl, n-C14:0) + Glycerol  (periplasm)
   Genes: cls [ECSP_1641] or ybhO [ECSP_0885]

165. Cardiolipin hydrolase (periplasm, n-C14:0) (CLPNH140pp)
   Cardiolipin (tetratetradecanoyl, n-C14:0) + H2O → H+ + 1,2-ditetradecanoyl-sn-glycerol 3-phosphate + Phosphatidylglycerol (ditetradecanoyl, n-C14:0)  (periplasm)

166. Phosphatidate phosphatase (periplasmic, n-C14:0) (PAPA140pp)
   H2O + 1,2-ditetradecanoyl-sn-glycerol 3-phosphate → 1,2-Diacyl-sn-glycerol (ditetradecanoyl, n-C14:0) + Phosphate  (periplasm)
   Genes: pgpB [ECSP_1798]

167. Phospholipase A2 (phosphatidate, n-C14:0) (periplasm) (PLIPA2A140pp), EC 3.1.1.4
   H2O + 1,2-ditetradecanoyl-sn-glycerol 3-phosphate → 1-tetradecanoyl-sn-glycerol 3-phosphate + H+ + Tetradecanoate (n-C14:0)  (periplasm)
   Genes: pldA [ECSP_4876]

168. Lysophospholipase L1 (2-acylglycerophosphotidate, n-C14:0) (periplasm) (LPLIPAL1A140pp), EC 3.1.1.5
   1-tetradecanoyl-sn-glycerol 3-phosphate + H2O → Glycerol 3-phosphate + H+ + Tetradecanoate (n-C14:0)  (periplasm)
   Genes: tesA [ECSP_0571]

169. Phospholipase A1 (phosphatidate, n-C14:0) (periplasm) (PLIPA1A140pp), EC 3.1.1.32
   H2O + 1,2-ditetradecanoyl-sn-glycerol 3-phosphate → 2-tetradecanoyl-sn-glycerol 3-phosphate + Tetradecanoate (n-C14:0)  (periplasm)
   Genes: pldA [ECSP_4876]

170. Phospholipase A1 (phosphatidylglycerol, n-C14:0) (periplasm) (PLIPA1G140pp)
   H2O + Phosphatidylglycerol (ditetradecanoyl, n-C14:0) → 2-Acyl-sn-glycero-3-phosphoglycerol (n-C14:0) + H+ + Tetradecanoate (n-C14:0)  (periplasm)
   Genes: pldA [ECSP_4876]

171. Phospholipase A2 (phosphatidylglycerol, n-C14:0) (periplasm) (PLIPA2G140pp)
   H2O + Phosphatidylglycerol (ditetradecanoyl, n-C14:0) → 1-Acyl-sn-glycero-3-phosphoglycerol (n-C14:0) + H+ + Tetradecanoate (n-C14:0)  (periplasm)
   Genes: pldA [ECSP_4876]

172. Lysophospholipase L1 (2-acylglycerophosphoglycerol, n-C14:0) (periplasm) (LPLIPAL1G140pp)
   1-Acyl-sn-glycero-3-phosphoglycerol (n-C14:0) + H2O → Glycerophosphoglycerol + H+ + Tetradecanoate (n-C14:0)  (periplasm)
   Genes: tesA [ECSP_0571]

173. Cardiolipin synthase (periplasmic, n-C14:1) (CLPNS141pp)
   2 Phosphatidylglycerol (ditetradec-7-enoyl, n-C14:1) ⇌ Cardiolipin (tetratetradec-7-enoyl, n-C14:1) + Glycerol  (periplasm)
   Genes: ybhO [ECSP_0885] or cls [ECSP_1641]

174. Cardiolipin hydrolase (periplasm, n-C14:1) (CLPNH141pp)
   Cardiolipin (tetratetradec-7-enoyl, n-C14:1) + H2O → H+ + 1,2-ditetradec-7-enoyl-sn-glycerol 3-phosphate + Phosphatidylglycerol (ditetradec-7-enoyl, n-C14:1)  (periplasm)

175. Phosphatidate phosphatase (periplasmic, n-C14:1) (PAPA141pp)
   H2O + 1,2-ditetradec-7-enoyl-sn-glycerol 3-phosphate → 1,2-Diacyl-sn-glycerol (ditetradec-7-enoyl, n-C14:1) + Phosphate  (periplasm)
   Genes: pgpB [ECSP_1798]

176. Phospholipase A2 (phosphatidate, n-C14:1) (periplasm) (PLIPA2A141pp), EC 3.1.1.4
   H2O + 1,2-ditetradec-7-enoyl-sn-glycerol 3-phosphate → 1-tetradec-7-enoyl-sn-glycerol 3-phosphate + H+ + Tetradecenoate (n-C14:1)  (periplasm)
   Genes: pldA [ECSP_4876]

177. Lysophospholipase L1 (2-acylglycerophosphotidate, n-C14:1) (periplasm) (LPLIPAL1A141pp), EC 3.1.1.5
   1-tetradec-7-enoyl-sn-glycerol 3-phosphate + H2O → Glycerol 3-phosphate + H+ + Tetradecenoate (n-C14:1)  (periplasm)
   Genes: tesA [ECSP_0571]

178. Phospholipase A1 (phosphatidate, n-C14:1) (periplasm) (PLIPA1A141pp), EC 3.1.1.32
   H2O + 1,2-ditetradec-7-enoyl-sn-glycerol 3-phosphate → 2-tetradec-7-enoyl-sn-glycerol 3-phosphate + Tetradecenoate (n-C14:1)  (periplasm)
   Genes: pldA [ECSP_4876]

179. Phospholipase A1 (phosphatidylglycerol, n-C14:1) (periplasm) (PLIPA1G141pp)
   H2O + Phosphatidylglycerol (ditetradec-7-enoyl, n-C14:1) → 2-Acyl-sn-glycero-3-phosphoglycerol (n-C14:1) + H+ + Tetradecenoate (n-C14:1)  (periplasm)
   Genes: pldA [ECSP_4876]

180. Phospholipase A2 (phosphatidylglycerol, n-C14:1) (periplasm) (PLIPA2G141pp)
   H2O + Phosphatidylglycerol (ditetradec-7-enoyl, n-C14:1) → 1-Acyl-sn-glycero-3-phosphoglycerol (n-C14:1) + H+ + Tetradecenoate (n-C14:1)  (periplasm)
   Genes: pldA [ECSP_4876]

181. Lysophospholipase L1 (2-acylglycerophosphoglycerol, n-C14:1) (periplasm) (LPLIPAL1G141pp)
   1-Acyl-sn-glycero-3-phosphoglycerol (n-C14:1) + H2O → Glycerophosphoglycerol + H+ + Tetradecenoate (n-C14:1)  (periplasm)
   Genes: tesA [ECSP_0571]

182. Cardiolipin synthase (periplasmic, n-C16:0) (CLPNS160pp)
   2 Phosphatidylglycerol (dihexadecanoyl, n-C16:0) ⇌ Cardiolipin (tetrahexadecanoyl, n-C16:0) + Glycerol  (periplasm)
   Genes: ybhO [ECSP_0885] or cls [ECSP_1641]

183. Cardiolipin hydrolase (periplasm, n-C16:0) (CLPNH160pp)
   Cardiolipin (tetrahexadecanoyl, n-C16:0) + H2O → H+ + 1,2-dihexadecanoyl-sn-glycerol 3-phosphate + Phosphatidylglycerol (dihexadecanoyl, n-C16:0)  (periplasm)

184. Phosphatidate phosphatase (periplasmic, n-C16:0) (PAPA160pp), EC 3.1.3.4
   H2O + 1,2-dihexadecanoyl-sn-glycerol 3-phosphate → 1,2-Diacyl-sn-glycerol (dihexadecanoyl, n-C16:0) + Phosphate  (periplasm)
   Genes: pgpB [ECSP_1798]

185. Phospholipase A2 (phosphatidate, n-C16:0) (periplasm) (PLIPA2A160pp), EC 3.1.1.4
   H2O + 1,2-dihexadecanoyl-sn-glycerol 3-phosphate → 1-hexadecanoyl-sn-glycerol 3-phosphate + H+ + Hexadecanoate (n-C16:0)  (periplasm)
   Genes: pldA [ECSP_4876]

186. Lysophospholipase L1 (2-acylglycerophosphotidate, n-C16:0) (periplasm) (LPLIPAL1A160pp), EC 3.1.1.5
   1-hexadecanoyl-sn-glycerol 3-phosphate + H2O → Glycerol 3-phosphate + H+ + Hexadecanoate (n-C16:0)  (periplasm)
   Genes: tesA [ECSP_0571]

187. Phospholipase A1 (phosphatidate, n-C16:0) (periplasm) (PLIPA1A160pp), EC 3.1.1.32
   H2O + 1,2-dihexadecanoyl-sn-glycerol 3-phosphate → 2-hexadecanoyl-sn-glycerol 3-phosphate + Hexadecanoate (n-C16:0)  (periplasm)
   Genes: pldA [ECSP_4876]

188. Phospholipase A1 (phosphatidylglycerol, n-C16:0) (periplasm) (PLIPA1G160pp)
   H2O + Phosphatidylglycerol (dihexadecanoyl, n-C16:0) → 2-Acyl-sn-glycero-3-phosphoglycerol (n-C16:0) + H+ + Hexadecanoate (n-C16:0)  (periplasm)
   Genes: pldA [ECSP_4876]

189. Phospholipase A2 (phosphatidylglycerol, n-C16:0) (periplasm) (PLIPA2G160pp)
   H2O + Phosphatidylglycerol (dihexadecanoyl, n-C16:0) → 1-Acyl-sn-glycero-3-phosphoglycerol (n-C16:0) + H+ + Hexadecanoate (n-C16:0)  (periplasm)
   Genes: pldA [ECSP_4876]

190. Lysophospholipase L1 (2-acylglycerophosphoglycerol, n-C16:0) (periplasm) (LPLIPAL1G160pp)
   1-Acyl-sn-glycero-3-phosphoglycerol (n-C16:0) + H2O → Glycerophosphoglycerol + H+ + Hexadecanoate (n-C16:0)  (periplasm)
   Genes: tesA [ECSP_0571]

191. Cardiolipin synthase (periplasmic, n-C16:1) (CLPNS161pp)
   2 Phosphatidylglycerol (dihexadec-9-enoyl, n-C16:1) ⇌ Cardiolipin (tetrahexadec-9-enoyl, n-C16:1) + Glycerol  (periplasm)
   Genes: cls [ECSP_1641] or ybhO [ECSP_0885]

192. Cardiolipin hydrolase (periplasm, n-C16:1) (CLPNH161pp)
   Cardiolipin (tetrahexadec-9-enoyl, n-C16:1) + H2O → H+ + 1,2-dihexadec-9-enoyl-sn-glycerol 3-phosphate + Phosphatidylglycerol (dihexadec-9-enoyl, n-C16:1)  (periplasm)

193. Phosphatidate phosphatase (periplasmic, n-C16:1) (PAPA161pp)
   H2O + 1,2-dihexadec-9-enoyl-sn-glycerol 3-phosphate → 1,2-Diacyl-sn-glycerol (dihexadec-9-enoyl, n-C16:1) + Phosphate  (periplasm)
   Genes: pgpB [ECSP_1798]

194. Phospholipase A2 (phosphatidate, n-C16:1) (periplasm) (PLIPA2A161pp)
   H2O + 1,2-dihexadec-9-enoyl-sn-glycerol 3-phosphate → 1-hexadec-9-enoyl-sn-glycerol 3-phosphate + H+ + Hexadecenoate (n-C16:1)  (periplasm)
   Genes: pldA [ECSP_4876]

195. Lysophospholipase L1 (2-acylglycerophosphotidate, n-C16:1) (periplasm) (LPLIPAL1A161pp)
   1-hexadec-9-enoyl-sn-glycerol 3-phosphate + H2O → Glycerol 3-phosphate + H+ + Hexadecenoate (n-C16:1)  (periplasm)
   Genes: tesA [ECSP_0571]

196. Phospholipase A1 (phosphatidate, n-C16:1) (periplasm) (PLIPA1A161pp)
   H2O + 1,2-dihexadec-9-enoyl-sn-glycerol 3-phosphate → 2-hexadec-9-enoyl-sn-glycerol 3-phosphate + Hexadecenoate (n-C16:1)  (periplasm)
   Genes: pldA [ECSP_4876]

197. Phospholipase A1 (phosphatidylglycerol, n-C16:1) (periplasm) (PLIPA1G161pp)
   H2O + Phosphatidylglycerol (dihexadec-9-enoyl, n-C16:1) → 2-Acyl-sn-glycero-3-phosphoglycerol (n-C16:1) + H+ + Hexadecenoate (n-C16:1)  (periplasm)
   Genes: pldA [ECSP_4876]

198. Phospholipase A2 (phosphatidylglycerol, n-C16:1) (periplasm) (PLIPA2G161pp)
   H2O + Phosphatidylglycerol (dihexadec-9-enoyl, n-C16:1) → 1-Acyl-sn-glycero-3-phosphoglycerol (n-C16:1) + H+ + Hexadecenoate (n-C16:1)  (periplasm)
   Genes: pldA [ECSP_4876]

199. Lysophospholipase L1 (2-acylglycerophosphoglycerol, n-C16:1) (periplasm) (LPLIPAL1G161pp)
   1-Acyl-sn-glycero-3-phosphoglycerol (n-C16:1) + H2O → Glycerophosphoglycerol + H+ + Hexadecenoate (n-C16:1)  (periplasm)
   Genes: tesA [ECSP_0571]

200. Cardiolipin synthase (periplasmic, n-C18:0) (CLPNS180pp)
   2 Phosphatidylglycerol (dioctadecanoyl, n-C18:0) ⇌ Cardiolipin (tetraoctadecanoyl, n-C18:0) + Glycerol  (periplasm)
   Genes: ybhO [ECSP_0885] or cls [ECSP_1641]

201. Cardiolipin hydrolase (periplasm, n-C18:0) (CLPNH180pp)
   Cardiolipin (tetraoctadecanoyl, n-C18:0) + H2O → H+ + 1,2-dioctadecanoyl-sn-glycerol 3-phosphate + Phosphatidylglycerol (dioctadecanoyl, n-C18:0)  (periplasm)

202. Phosphatidate phosphatase (periplasmic, n-C18:0) (PAPA180pp)
   H2O + 1,2-dioctadecanoyl-sn-glycerol 3-phosphate → 1,2-Diacyl-sn-glycerol (dioctadecanoyl, n-C18:0) + Phosphate  (periplasm)
   Genes: pgpB [ECSP_1798]

203. Phospholipase A2 (phosphatidate, n-C18:0) (periplasm) (PLIPA2A180pp), EC 3.1.1.4
   H2O + 1,2-dioctadecanoyl-sn-glycerol 3-phosphate → 1-octadecanoyl-sn-glycerol 3-phosphate + H+ + Octadecanoate (n-C18:0)  (periplasm)
   Genes: pldA [ECSP_4876]

204. Lysophospholipase L1 (2-acylglycerophosphotidate, n-C18:0) (periplasm) (LPLIPAL1A180pp), EC 3.1.1.5
   1-octadecanoyl-sn-glycerol 3-phosphate + H2O → Glycerol 3-phosphate + H+ + Octadecanoate (n-C18:0)  (periplasm)
   Genes: tesA [ECSP_0571]

205. Phospholipase A1 (phosphatidate, n-C18:0) (periplasm) (PLIPA1A180pp), EC 3.1.1.32
   H2O + 1,2-dioctadecanoyl-sn-glycerol 3-phosphate → 2-octadecanoyl-sn-glycerol 3-phosphate + Octadecanoate (n-C18:0)  (periplasm)
   Genes: pldA [ECSP_4876]

206. Phospholipase A1 (phosphatidylglycerol, n-C18:0) (periplasm) (PLIPA1G180pp)
   H2O + Phosphatidylglycerol (dioctadecanoyl, n-C18:0) → 2-Acyl-sn-glycero-3-phosphoglycerol (n-C18:0) + H+ + Octadecanoate (n-C18:0)  (periplasm)
   Genes: pldA [ECSP_4876]

207. Phospholipase A2 (phosphatidylglycerol, n-C18:0) (periplasm) (PLIPA2G180pp)
   H2O + Phosphatidylglycerol (dioctadecanoyl, n-C18:0) → 1-Acyl-sn-glycero-3-phosphoglycerol (n-C18:0) + H+ + Octadecanoate (n-C18:0)  (periplasm)
   Genes: pldA [ECSP_4876]

208. Lysophospholipase L1 (2-acylglycerophosphoglycerol, n-C18:0) (periplasm) (LPLIPAL1G180pp)
   1-Acyl-sn-glycero-3-phosphoglycerol (n-C18:0) + H2O → Glycerophosphoglycerol + H+ + Octadecanoate (n-C18:0)  (periplasm)
   Genes: tesA [ECSP_0571]

209. Cardiolipin synthase (periplasmic, n-C18:1) (CLPNS181pp)
   2 Phosphatidylglycerol (dioctadec-11-enoyl, n-C18:1) ⇌ Cardiolipin (tetraoctadec-11-enoyl, n-C18:1) + Glycerol  (periplasm)
   Genes: ybhO [ECSP_0885] or cls [ECSP_1641]

210. Cardiolipin hydrolase (periplasm, n-C18:1) (CLPNH181pp)
   Cardiolipin (tetraoctadec-11-enoyl, n-C18:1) + H2O → H+ + 1,2-dioctadec-11-enoyl-sn-glycerol 3-phosphate + Phosphatidylglycerol (dioctadec-11-enoyl, n-C18:1)  (periplasm)

211. Phosphatidate phosphatase (periplasmic, n-C18:1) (PAPA181pp)
   H2O + 1,2-dioctadec-11-enoyl-sn-glycerol 3-phosphate → 1,2-Diacyl-sn-glycerol (dioctadec-11-enoyl, n-C18:1) + Phosphate  (periplasm)
   Genes: pgpB [ECSP_1798]

212. Phospholipase A2 (phosphatidate, n-C18:1) (periplasm) (PLIPA2A181pp)
   H2O + 1,2-dioctadec-11-enoyl-sn-glycerol 3-phosphate → 1-octadec-11-enoyl-sn-glycerol 3-phosphate + H+ + Octadecenoate (n-C18:1)  (periplasm)
   Genes: pldA [ECSP_4876]

213. Lysophospholipase L1 (2-acylglycerophosphotidate, n-C18:1) (periplasm) (LPLIPAL1A181pp)
   1-octadec-11-enoyl-sn-glycerol 3-phosphate + H2O → Glycerol 3-phosphate + H+ + Octadecenoate (n-C18:1)  (periplasm)
   Genes: tesA [ECSP_0571]

214. Phospholipase A1 (phosphatidate, n-C18:1) (periplasm) (PLIPA1A181pp)
   H2O + 1,2-dioctadec-11-enoyl-sn-glycerol 3-phosphate → 2-octadec-11-enoyl-sn-glycerol 3-phosphate + Octadecenoate (n-C18:1)  (periplasm)
   Genes: pldA [ECSP_4876]

215. Phospholipase A1 (phosphatidylglycerol, n-C18:1) (periplasm) (PLIPA1G181pp)
   H2O + Phosphatidylglycerol (dioctadec-11-enoyl, n-C18:1) → 2-Acyl-sn-glycero-3-phosphoglycerol (n-C18:1) + H+ + Octadecenoate (n-C18:1)  (periplasm)
   Genes: pldA [ECSP_4876]

216. Phospholipase A2 (phosphatidylglycerol, n-C18:1) (periplasm) (PLIPA2G181pp)
   H2O + Phosphatidylglycerol (dioctadec-11-enoyl, n-C18:1) → 1-Acyl-sn-glycero-3-phosphoglycerol (n-C18:1) + H+ + Octadecenoate (n-C18:1)  (periplasm)
   Genes: pldA [ECSP_4876]

217. Lysophospholipase L1 (2-acylglycerophosphoglycerol, n-C18:1) (periplasm) (LPLIPAL1G181pp)
   1-Acyl-sn-glycero-3-phosphoglycerol (n-C18:1) + H2O → Glycerophosphoglycerol + H+ + Octadecenoate (n-C18:1)  (periplasm)
   Genes: tesA [ECSP_0571]

218. Phospholipase A1 (phosphatidylglycerol, n-C12:0) (periplasm) (PLIPA1G120pp)
   H2O + Phosphatidylglycerol (didodecanoyl, n-C12:0) → 2-Acyl-sn-glycero-3-phosphoglycerol (n-C12:0) + Dodecanoate (n-C12:0) + H+  (periplasm)
   Genes: pldA [ECSP_4876]

219. Phosphatidylglycerol phosphate phosphatase (periplasm, n-C14:0) (PGPP140pp)
   H2O + Phosphatidylglycerophosphate (ditetradecanoyl, n-C14:0) → Phosphatidylglycerol (ditetradecanoyl, n-C14:0) + Phosphate  (periplasm)
   Genes: pgpA [ECSP_0485] or pgpB [ECSP_1798]

220. Phosphatidylglycerol phosphate phosphatase (periplasm, n-C14:1) (PGPP141pp)
   H2O + Phosphatidylglycerophosphate (ditetradec-7-enoyl, n-C14:1) → Phosphatidylglycerol (ditetradec-7-enoyl, n-C14:1) + Phosphate  (periplasm)
   Genes: pgpA [ECSP_0485] or pgpB [ECSP_1798]

221. Phospholipase A2 (phosphatidylethanolamine, n-C12:0) (periplasm) (PLIPA2E120pp)
   H2O + Phosphatidylethanolamine (didodecanoyl, n-C12:0) → 1-Acyl-sn-glycero-3-phosphoethanolamine (n-C12:0) + Dodecanoate (n-C12:0) + H+  (periplasm)
   Genes: pldA [ECSP_4876]

222. Lysophospholipase L1 (2-acylglycerophosphoethanolamine, n-C12:0) (periplasm) (LPLIPAL1E120pp)
   1-Acyl-sn-glycero-3-phosphoethanolamine (n-C12:0) + H2O → Dodecanoate (n-C12:0) + Sn-Glycero-3-phosphoethanolamine + H+  (periplasm)
   Genes: tesA [ECSP_0571]

223. Glycerophosphodiester phosphodiesterase (Glycerophosphoethanolamine) (GPDDA2pp), EC 3.1.4.46, 3.1.4.2
   Sn-Glycero-3-phosphoethanolamine + H2O → Ethanolamine + Glycerol 3-phosphate + H+  (periplasm)
   Genes: glpQ [ECSP_3114]

224. Phospholipase A2 (phosphatidylethanolamine, n-C14:0) (periplasm) (PLIPA2E140pp)
   H2O + Phosphatidylethanolamine (ditetradecanoyl, n-C14:0) → 1-Acyl-sn-glycero-3-phosphoethanolamine (n-C14:0) + H+ + Tetradecanoate (n-C14:0)  (periplasm)
   Genes: pldA [ECSP_4876]

225. Lysophospholipase L1 (2-acylglycerophosphoethanolamine, n-C14:0) (periplasm) (LPLIPAL1E140pp)
   1-Acyl-sn-glycero-3-phosphoethanolamine (n-C14:0) + H2O → Sn-Glycero-3-phosphoethanolamine + H+ + Tetradecanoate (n-C14:0)  (periplasm)
   Genes: tesA [ECSP_0571]

226. Phospholipase A2 (phosphatidylethanolamine, n-C14:1) (periplasm) (PLIPA2E141pp)
   H2O + Phosphatidylethanolamine (ditetradec-7-enoyl, n-C14:1) → 1-Acyl-sn-glycero-3-phosphoethanolamine (n-C14:1) + H+ + Tetradecenoate (n-C14:1)  (periplasm)
   Genes: pldA [ECSP_4876]

227. Lysophospholipase L1 (2-acylglycerophosphoethanolamine, n-C14:1) (periplasm) (LPLIPAL1E141pp)
   1-Acyl-sn-glycero-3-phosphoethanolamine (n-C14:1) + H2O → Sn-Glycero-3-phosphoethanolamine + H+ + Tetradecenoate (n-C14:1)  (periplasm)
   Genes: tesA [ECSP_0571]

228. Phospholipase A2 (phosphatidylethanolamine, n-C16:0) (periplasm) (PLIPA2E160pp)
   H2O + Phosphatidylethanolamine (dihexadecanoyl, n-C16:0) → 1-Acyl-sn-glycero-3-phosphoethanolamine (n-C16:0) + H+ + Hexadecanoate (n-C16:0)  (periplasm)
   Genes: pldA [ECSP_4876]

229. Lysophospholipase L1 (2-acylglycerophosphoethanolamine, n-C16:0) (periplasm) (LPLIPAL1E160pp)
   1-Acyl-sn-glycero-3-phosphoethanolamine (n-C16:0) + H2O → Sn-Glycero-3-phosphoethanolamine + H+ + Hexadecanoate (n-C16:0)  (periplasm)
   Genes: tesA [ECSP_0571]

230. Phosphatidylglycerol phosphate phosphatase (periplasm, n-C16:0) (PGPP160pp), EC 3.1.3.27
   H2O + Phosphatidylglycerophosphate (dihexadecanoyl, n-C16:0) → Phosphatidylglycerol (dihexadecanoyl, n-C16:0) + Phosphate  (periplasm)
   Genes: pgpA [ECSP_0485] or pgpB [ECSP_1798]

231. Phospholipase A2 (phosphatidylethanolamine, n-C16:1) (periplasm) (PLIPA2E161pp)
   H2O + Phosphatidylethanolamine (dihexadec-9enoyl, n-C16:1) → 1-Acyl-sn-glycero-3-phosphoethanolamine (n-C16:1) + H+ + Hexadecenoate (n-C16:1)  (periplasm)
   Genes: pldA [ECSP_4876]

232. Lysophospholipase L1 (2-acylglycerophosphoethanolamine, n-C16:1) (periplasm) (LPLIPAL1E161pp)
   1-Acyl-sn-glycero-3-phosphoethanolamine (n-C16:1) + H2O → Sn-Glycero-3-phosphoethanolamine + H+ + Hexadecenoate (n-C16:1)  (periplasm)
   Genes: tesA [ECSP_0571]

233. Phospholipase A2 (phosphatidylethanolamine, n-C18:0) (periplasm) (PLIPA2E180pp)
   H2O + Phosphatidylethanolamine (dioctadecanoyl, n-C18:0) → 1-Acyl-sn-glycero-3-phosphoethanolamine (n-C18:0) + H+ + Octadecanoate (n-C18:0)  (periplasm)
   Genes: pldA [ECSP_4876]

234. Lysophospholipase L1 (2-acylglycerophosphoethanolamine, n-C18:0) (periplasm) (LPLIPAL1E180pp)
   1-Acyl-sn-glycero-3-phosphoethanolamine (n-C18:0) + H2O → Sn-Glycero-3-phosphoethanolamine + H+ + Octadecanoate (n-C18:0)  (periplasm)
   Genes: tesA [ECSP_0571]

235. Phospholipase A2 (phosphatidylethanolamine, n-C18:1) (periplasm) (PLIPA2E181pp)
   H2O + Phosphatidylethanolamine (dioctadec-11-enoyl, n-C18:1) → 1-Acyl-sn-glycero-3-phosphoethanolamine (n-C18:1) + H+ + Octadecenoate (n-C18:1)  (periplasm)
   Genes: pldA [ECSP_4876]

236. Lysophospholipase L1 (2-acylglycerophosphoethanolamine, n-C18:1) (periplasm) (LPLIPAL1E181pp)
   1-Acyl-sn-glycero-3-phosphoethanolamine (n-C18:1) + H2O → Sn-Glycero-3-phosphoethanolamine + H+ + Octadecenoate (n-C18:1)  (periplasm)
   Genes: tesA [ECSP_0571]

237. Phosphatidylglycerol phosphate phosphatase (periplasm, n-C16:1) (PGPP161pp), EC 3.1.3.27
   H2O + Phosphatidylglycerophosphate (dihexadec-9-enoyl, n-C16:1) → Phosphatidylglycerol (dihexadec-9-enoyl, n-C16:1) + Phosphate  (periplasm)
   Genes: pgpA [ECSP_0485] or pgpB [ECSP_1798]

238. Phosphatidylglycerol phosphate phosphatase (periplasm, n-C18:0) (PGPP180pp), EC 3.1.3.27
   H2O + Phosphatidylglycerophosphate (dioctadecanoyl, n-C18:0) → Phosphatidylglycerol (dioctadecanoyl, n-C18:0) + Phosphate  (periplasm)
   Genes: pgpA [ECSP_0485] or pgpB [ECSP_1798]

239. Phosphatidylglycerol phosphate phosphatase (periplasm, n-C18:1) (PGPP181pp), EC 3.1.3.27
   H2O + Phosphatidylglycerophosphate (dioctadec-11-enoyl, n-C18:1) → Phosphatidylglycerol (dioctadec-11-enoyl, n-C18:1) + Phosphate  (periplasm)
   Genes: pgpA [ECSP_0485] or pgpB [ECSP_1798]

240. Phospholipase A1 (phosphatidylethanolamine, n-C12:0) (periplasm) (PLIPA1E120pp)
   H2O + Phosphatidylethanolamine (didodecanoyl, n-C12:0) → 2-Acyl-sn-glycero-3-phosphoethanolamine (n-C12:0) + Dodecanoate (n-C12:0) + H+  (periplasm)
   Genes: pldA [ECSP_4876]

241. Phospholipase A1 (phosphatidylethanolamine, n-C14:0) (periplasm) (PLIPA1E140pp)
   H2O + Phosphatidylethanolamine (ditetradecanoyl, n-C14:0) → 2-Acyl-sn-glycero-3-phosphoethanolamine (n-C14:0) + H+ + Tetradecanoate (n-C14:0)  (periplasm)
   Genes: pldA [ECSP_4876]

242. Phospholipase A1 (phosphatidylethanolamine, n-C14:1) (periplasm) (PLIPA1E141pp)
   H2O + Phosphatidylethanolamine (ditetradec-7-enoyl, n-C14:1) → 2-Acyl-sn-glycero-3-phosphoethanolamine (n-C14:1) + H+ + Tetradecenoate (n-C14:1)  (periplasm)
   Genes: pldA [ECSP_4876]

243. Phospholipase A1 (phosphatidylethanolamine, n-C16:0) (periplasm) (PLIPA1E160pp), EC 3.1.1.32
   H2O + Phosphatidylethanolamine (dihexadecanoyl, n-C16:0) → 2-Acyl-sn-glycero-3-phosphoethanolamine (n-C16:0) + H+ + Hexadecanoate (n-C16:0)  (periplasm)
   Genes: pldA [ECSP_4876]

244. Phospholipase A1 (phosphatidylethanolamine, n-C16:1) (periplasm) (PLIPA1E161pp)
   H2O + Phosphatidylethanolamine (dihexadec-9enoyl, n-C16:1) → 2-Acyl-sn-glycero-3-phosphoethanolamine (n-C16:1) + H+ + Hexadecenoate (n-C16:1)  (periplasm)
   Genes: pldA [ECSP_4876]

245. Phospholipase A1 (phosphatidylethanolamine, n-C18:0) (periplasm) (PLIPA1E180pp), EC 3.1.1.32
   H2O + Phosphatidylethanolamine (dioctadecanoyl, n-C18:0) → 2-Acyl-sn-glycero-3-phosphoethanolamine (n-C18:0) + H+ + Octadecanoate (n-C18:0)  (periplasm)
   Genes: pldA [ECSP_4876]

246. Phospholipase A1 (phosphatidylethanolamine, n-C18:1) (periplasm) (PLIPA1E181pp)
   H2O + Phosphatidylethanolamine (dioctadec-11-enoyl, n-C18:1) → 2-Acyl-sn-glycero-3-phosphoethanolamine (n-C18:1) + H+ + Octadecenoate (n-C18:1)  (periplasm)
   Genes: pldA [ECSP_4876]